Pathway figure: (left) A schematic diagram of the Drosophila wing disc
Paper: A Model for the Hippo Pathway in the Drosophila Wing Disc. Jia Gou, et al. Biophys J. 2018 Aug 21;115(4):737-747. PMC6103738, F1
Possible Drosophila melanogaster genes, matched automatically to the figure's text: Mer, kibra, fi, ds, ft, lft, dco, sav, hpo, mats, mnb, wts, sd, yki, apo

Caption: (left) A schematic diagram of the Drosophila wing disc. The arrow indicates the direction from distal to proximal. The shaded area denotes the wing pouch, and the hinge region is outside the wing pouch and enclosed by the dashed curve. (right) A schematic of the signaling network in contiguous cells. Solid lines denote activation, and dashed lines denote inhibition. There are two major Ft/Ds-controlled pathways described in the text: one promoting Yki phosphorylation via Ft inhibition of Dachs membrane-localization and destruction of Wts and one promoting Yki activity via inactivation of Wts through Riq. To see this figure in color, go online.
